Pathway figure: Inhibition of gasdermin D-mediated pyroptosis by necrosulfonamide, disulfiram, and dimethyl fumarate
Paper: Metabolic regulation of pyroptotic cell death expands the therapeutic landscape for treating inflammatory disease. David E. Place, et al. Signal Transduct Target Ther. 2021;6:37. PMC7846556, F1
Text mining of the figure suggests these Homo sapiens genes: CASP1, GSDMD, IL1B

Caption: Inhibition of gasdermin D-mediated pyroptosis by necrosulfonamide, disulfiram, and dimethyl fumarate. Pyroptosis is a lytic cell death pathway activated downstream of caspase-1 and caspase-11. Activation of caspase-1/11 results in catalytic cleavage of the substrate gasdermin D (GSDMD), which releases the autoinhibitory C-terminal domain (C-GSDMD) from the pore-forming N-terminal domain (N-GSDMD). Cleavage results in N-GSDMD insertion into the plasma membrane and N-GSDMD oligomerization, forming a pore and leading to membrane disruption. Caspase-1 cleavage of IL-1β and IL-18 is also required for cytokine activation, while pore formation by GSDMD facilitates cytokine release from the cytosol. Inhibitors of GSDMD activity include necrosulfonamide (via alkylation), disulfiram (via the addition of dithiodiethylcarbamoyl [DTC]), and dimethyl fumarate (via succination), which have each been shown to covalently modify the Cys191 residue of murine GSDMD, blocking its activity. In addition to directly targeting GSDMD, off-target effects of these compounds on caspase-1 cleavage and activation have been observed
